MNXR206643: reaction in the MetaNetX namespace

Reaction: trans,cis,cis,cis,cis-2,10,13,16,19-docosapentaenoyl-CoA + H(+) + NADPH = all-cis-10,13,16,19-docosatetraenoyl-CoA + NADP(+)
Mass and charge balanced.
Compounds:
- trans,cis,cis,cis,cis-2,10,13,16,19-docosapentaenoyl-CoA (MNXM1560353; vmhM:CE4852), C43H64N7O17P3S, charge -4, SMILES CCC=CCC=CCC=CCC=CCCCCCCC=CC(=O)SCCN=C([O-])CCN=C([O-])C(O)C(C)(C)COP(=O)(O)OP(=O)(O)OCC1OC(N2C=NC3=C(N)N=CN=C32)C(O)C1OP(=O)([O-])[O-]
- H(+) (MNXM1; mnx:PROTON), H, charge 1, SMILES [H+]
- NADPH (MNXM738702; chebi:57783), C21H26N7O17P3, charge -4, SMILES NC(=O)C1=CN([C@@H]2O[C@H](COP(=O)([O-])OP(=O)([O-])OC[C@H]3O[C@@H](N4C=NC5=C4N=CN=C5N)[C@H](OP(=O)([O-])[O-])[C@@H]3O)[C@@H](O)[C@H]2O)C=CC1
- all-cis-10,13,16,19-docosatetraenoyl-CoA (MNXM1560355; vmhM:CE4854), C43H66N7O17P3S, charge -4, SMILES CCC=CCC=CCC=CCC=CCCCCCCCCC(=O)SCCN=C([O-])CCN=C([O-])C(O)C(C)(C)COP(=O)(O)OP(=O)(O)OCC1OC(N2C=NC3=C(N)N=CN=C32)C(O)C1OP(=O)([O-])[O-]
- NADP(+) (MNXM5; chebi:58349), C21H25N7O17P3, charge -3, SMILES NC(=O)C1=CC=C[N+]([C@@H]2O[C@H](COP(=O)([O-])OP(=O)([O-])OC[C@H]3O[C@@H](N4C=NC5=C4N=CN=C5N)[C@H](OP(=O)([O-])[O-])[C@@H]3O)[C@@H](O)[C@H]2O)=C1

The same reaction in each source database:
- VMH RE3169C: h + Nicotinamide adenine dinucleotide phosphate - reduced + trans,cis,cis,cis,cis-2,10,13,16,19-docosapentaenoyl-CoA => Nicotinamide adenine dinucleotide phosphate + all-cis-10,13,16,19-docosatetraenoyl-CoA
- VMH RE3169R: h + Nicotinamide adenine dinucleotide phosphate - reduced + trans,cis,cis,cis,cis-2,10,13,16,19-docosapentaenoyl-CoA => Nicotinamide adenine dinucleotide phosphate + all-cis-10,13,16,19-docosatetraenoyl-CoA
